# SAH_riboswitch regulon

Organism: Methylobacillus flagellatus KT
Source: RegPrecise 3
Regulator type: RNA regulatory element
Size: 3 genes in 1 operons
Method: comparative genomics reconstruction; positions are relative to the first gene's start codon

Regulated operons:
- ahcY-PF04020-metF. Element: CTCTACCGAGGAACG... at -197 (score 44.6). Genes: ahcY (Mfla_0193): Adenosylhomocysteinase (EC 3.3.1.1); PF04020 (Mfla_0192): Predicted membrane protein; metF (Mfla_0191): 5,10-methylenetetrahydrofolate reductase (EC 1.5.1.20).

Biological process: Methionine metabolism
Effector: S-adenosylhomocysteine
Regulator family: RF01057
Regulog: SAH_riboswitch - Various betaproteobacteria
